Paper: PMC8596746
Pathway figure: Biosynthesis of Fungal Drimane‐Type Sesquiterpene Esters
